MNXR202117: reaction in the MetaNetX namespace

Reaction: diphosphate (MNXM11) + (E,E,E)-alpha-springene (MNXM1377938) = (2E,6E,10E)-geranylgeranyl diphosphate (MNXM728266)
Mass and charge balanced.
Compounds:
- diphosphate (MNXM11; chebi:33019), HO7P2, charge -3, SMILES [H]OP(=O)([O-])OP(=O)([O-])[O-]
- (E,E,E)-alpha-springene (MNXM1377938; chebi:192746), C20H32, charge 0, SMILES C=C/C(C)=C/C/C=C(\C)CC/C=C(\C)CCC=C(C)C
- (2E,6E,10E)-geranylgeranyl diphosphate (MNXM728266; chebi:58756), C20H33O7P2, charge -3, SMILES CC(C)=CCC/C(C)=C/CC/C(C)=C/CC/C(C)=C/COP(=O)([O-])OP(=O)([O-])[O-]

The same reaction in each source database:
- Rhea 74543: (2E,6E,10E)-geranylgeranyl diphosphate = (E,E,E)-alpha-springene + diphosphate
